an N(4)-{beta-D-GlcNAc-(1->2)-alpha-D-Man-(1->3)-[beta-D-GlcNAc-(1->4)]-[alpha-Neu5Ac-(2->3)-beta-D-Gal-(1->4)-beta-D-GlcNAc-(1->2)-alpha-D-Man-(1->6)]-beta-D-Man-(1->4)-beta-D-GlcNAc-(1->4)-beta-D-GlcNAc}-L-asparaginyl-[protein] + UDP-alpha-D-galactose = an N(4)-{beta-D-Gal-(1->4)-beta-D-GlcNAc-(1->2)-alpha-D-Man-(1->3)-[beta-D-GlcNAc-(1->4)]-[alpha-Neu5Ac-(2->3)-beta-D-Gal-(1->4)-beta-D-GlcNAc-(1->2)-alpha-D-Man-(1->6)]-beta-D-Man-(1->4)-beta-D-GlcNAc-(1->4)-beta-D-GlcNAc}-L-asparaginyl-[protein] + UDP + H(+)
Rhea reaction RHEA:85227

Left side:
- an N(4)-{beta-D-GlcNAc-(1->2)-alpha-D-Man-(1->3)-[beta-D-GlcNAc-(1->4)]-[alpha-Neu5Ac-(2->3)-beta-D-Gal-(1->4)-beta-D-GlcNAc-(1->2)-alpha-D-Man-(1->6)]-beta-D-Man-(1->4)-beta-D-GlcNAc-(1->4)-beta-D-GlcNAc}-L-asparaginyl-[protein]: GENERIC:20530; reactive part an N(4)-{beta-D-GlcNAc-(1->2)-alpha-D-Man-(1->3)-[beta-D-GlcNAc-(1->4)]-[alpha-Neu5Ac-(2->3)-beta-D-Gal-(1->4)-beta-D-GlcNAc-(1->2)-alpha-D-Man-(1->6)]-beta-D-Man-(1->4)-beta-D-GlcNAc-(1->4)-beta-D-GlcNAc}-L-Asn residue (CHEBI:234253)
- UDP-alpha-D-galactose [UDP-α-D-galactose(2−)]: CHEBI:66914; formula C15H22N2O17P2, charge -2; SMILES O=c1ccn([C@@H]2O[C@H](COP(=O)([O-])OP(=O)([O-])O[C@H]3O[C@H](CO)[C@H](O)[C@H](O)[C@H]3O)[C@@H](O)[C@H]2O)c(=O)[nH]1
Right side:
- an N(4)-{beta-D-Gal-(1->4)-beta-D-GlcNAc-(1->2)-alpha-D-Man-(1->3)-[beta-D-GlcNAc-(1->4)]-[alpha-Neu5Ac-(2->3)-beta-D-Gal-(1->4)-beta-D-GlcNAc-(1->2)-alpha-D-Man-(1->6)]-beta-D-Man-(1->4)-beta-D-GlcNAc-(1->4)-beta-D-GlcNAc}-L-asparaginyl-[protein]: GENERIC:20529; reactive part an N(4)-{beta-D-Gal-(1->4)-beta-D-GlcNAc-(1->2)-alpha-D-Man-(1->3)-[beta-D-GlcNAc-(1->4)]-[alpha-Neu5Ac-(2->3)-beta-D-Gal-(1->4)-beta-D-GlcNAc-(1->2)-alpha-D-Man-(1->6)]-beta-D-Man-(1->4)-beta-D-GlcNAc-(1->4)-beta-D-GlcNAc}-L-Asn residue (CHEBI:234252)
- UDP [UDP(3−)]: CHEBI:58223; formula C9H11N2O12P2, charge -3; SMILES O=c1ccn([C@@H]2O[C@H](COP(=O)([O-])OP(=O)([O-])[O-])[C@@H](O)[C@H]2O)c(=O)[nH]1
- H(+) [hydron]: CHEBI:15378; formula H, charge 1; SMILES [H+]
Reaction SMILES (left to right): *N[C@@H](CC(=O)N[C@@H]1O[C@H](CO)[C@@H](O[C@@H]2O[C@H](CO)[C@@H](O[C@@H]3O[C@H](CO[C@H]4O[C@H](CO)[C@@H](O)[C@H](O)[C@@H]4O[C@@H]4O[C@H](CO)[C@@H](O[C@@H]5O[C@H](CO)[C@H](O)[C@H](O[C@]6(C(=O)[O-])C[C@H](O)[C@@H](NC(C)=O)[C@]([H])([C@H](O)[C@H](O)CO)O6)[C@H]5O)[C@H](O)[C@H]4NC(C)=O)[C@@H](O[C@@H]4O[C@H](CO)[C@@H](O)[C@H](O)[C@H]4NC(C)=O)[C@H](O[C@H]4O[C@H](CO)[C@@H](O)[C@H](O)[C@@H]4O[C@@H]4O[C@H](CO)[C@@H](O)[C@H](O)[C@H]4NC(C)=O)[C@@H]3O)[C@H](O)[C@H]2NC(C)=O)[C@H](O)[C@H]1NC(C)=O)C(*)=O.O=C1C=CN([C@@H]2O[C@H](COP(=O)([O-])OP(=O)([O-])O[C@H]3O[C@H](CO)[C@H](O)[C@H](O)[C@H]3O)[C@@H](O)[C@H]2O)C(=O)N1>>*N[C@@H](CC(=O)N[C@@H]1O[C@H](CO)[C@@H](O[C@@H]2O[C@H](CO)[C@@H](O[C@@H]3O[C@H](CO[C@H]4O[C@H](CO)[C@@H](O)[C@H](O)[C@@H]4O[C@@H]4O[C@H](CO)[C@@H](O[C@@H]5O[C@H](CO)[C@H](O)[C@H](O[C@]6(C(=O)[O-])C[C@H](O)[C@@H](NC(C)=O)[C@]([H])([C@H](O)[C@H](O)CO)O6)[C@H]5O)[C@H](O)[C@H]4NC(C)=O)[C@@H](O[C@@H]4O[C@H](CO)[C@@H](O)[C@H](O)[C@H]4NC(C)=O)[C@H](O[C@H]4O[C@H](CO)[C@@H](O)[C@H](O)[C@@H]4O[C@@H]4O[C@H](CO)[C@@H](O[C@@H]5O[C@H](CO)[C@H](O)[C@H](O)[C@H]5O)[C@H](O)[C@H]4NC(C)=O)[C@@H]3O)[C@H](O)[C@H]2NC(C)=O)[C@H](O)[C@H]1NC(C)=O)C(*)=O.O=C1C=CN([C@@H]2O[C@H](COP(=O)([O-])OP(=O)([O-])[O-])[C@@H](O)[C@H]2O)C(=O)N1.[H+]
Status: approved, chemically balanced.

Enzymes curated in Swiss-Prot (4 proteins, 4 organisms):
- Bos taurus (Bovine): B4GALT1, Beta-1,4-galactosyltransferase 1 (P08037; physiological direction left-to-right; experimental; PMID:35872821)
- Homo sapiens (Human): B4GALT1, Beta-1,4-galactosyltransferase 1 (P15291; physiological direction left-to-right; by similarity)
- Mus musculus (Mouse): B4galt1, Beta-1,4-galactosyltransferase 1 (P15535; physiological direction left-to-right; by similarity)
- Rattus norvegicus (Rat): B4galt1, Beta-1,4-galactosyltransferase 1 (P80225; physiological direction left-to-right; by similarity)

Literature: PMID:35872821
